gnrhr1 (ZFIN:ZDB-GENE-090128-2)
Organism: Danio rerio
Type: Gene Ontology causal activity model

Annotated activities:
- gnrhr1 has gonadotropin-releasing hormone receptor activity [direct assay: PMID 21669817]
- gnrhr1 acts causally upstream of or within G protein-coupled receptor signaling pathway [direct assay: PMID 21669817]